Regulon: ZntR regulon
Species: Escherichia coli K-12 MG1655
Database: RegulonDB 14.5
Description: ZntR, "zinc transport regulator," regulates a gene involved in the Zn(II), Cd(II), and Pb(II) transport systems. In the presence of any of these ions, ZntR activates transcription of zntA by a DNA distortion mechanism that makes the promoter a better substrate for RNA polymerase. The interaction of ZntR with Zn(II) has been characterized but its interaction with other ions has not been described. An inverted repeat sequence of 22 bp, located in the spacer between the -10 and the -35 boxes, has been identified as the ZntR dimer-binding site. The crystal structure of an N-terminally truncated fragment of ZntR bound to zinc was solved at a resolution of 19 Å. Each monomer of ZntR has three domains: a dimerization helix, a signal recognition site and a DNA-binding motif (helix-turn-helix). Two zinc ions are bound to each monomer ZntR belongs to the MerR family, and although most members of this family are transcribed divergently from the genes they regulate, zntR is distant on the genome from its regulated gene. The ClpXP and Lon proteases degrade ZntR, but the regulator is protected against proteolysis when it is bound to zinc and DNA.
Encoded by: zntR
Also called: YhdM; ZntR
Active forms: ZntR-Zn2+ DNA-binding transcriptional activator, ZntR-Zn2+
Inactive forms: ZntR-Zn2+ transcriptional activator
Effectors that activate it: Zn2+, ZntR-Zn2+ transcriptional activator, Zn2+
Effectors that inactivate it: Zn2+
Regulator type: transcription factor
Targets: 3 genes (0 activated, 2 repressed, 1 both)
Sequences: binding site in capitals, flanks in lower case

Regulated transcription units and genes:
- zntA (promoter zntAp, sigma70): zntA, Zn2+/Cd2+/Pb2+ exporting P-type ATPase
    activator when bound to Zn2+, site ataaaacttgACTCTGGAGTCGACTCCAGAGTgtatccttcg at -24.5 from the transcription start; confirmed evidence (site mutation; binding of purified proteins; gene expression analysis). PMID 10048032, 10608803, 35694815
    repressor when bound to Zn2+, site ataaaacttgACTCTGGAGTCGACTCCAGAGTgtatccttcg at -24.5 from the transcription start; confirmed evidence (site mutation; binding of purified proteins; gene expression analysis). PMID 10048032, 10608803, 35694815
- rsd: rsd, regulator of sigma D
    repressor when bound to Zn2+; strong evidence (binding of purified proteins; quantitative reverse transcription polymerase chain reaction evidence). PMID 36902154
- rmf: rmf, ribosome modulation factor
    repressor when bound to Zn2+; strong evidence (binding of purified proteins; quantitative reverse transcription polymerase chain reaction evidence). PMID 36902154
